Model of R3/R4 signaling events leading to aos upregulation in R4
Notch signaling coordinates ommatidial rotation in the Drosophila eye via transcriptional regulation of the EGF-Receptor ligand Argos. Yildiz Koca, et al. Sci Rep. 2019;9:18628. PMC6901570, F6

Model of R3/R4 signaling events leading to aos upregulation in R4. (a) Schematic presentation of ommatidial clusters (with focus on R3/R4) during the OR process, which is regulated by Fz/PCP, Notch and EGFR signaling. (b) Model of intercellular signaling events in the R3 and R4 cells, leading to the transcriptional upregulation of aos in R4. Fz/PCP signaling within the R3/R4 pair leads to transcriptional activation of Dl in R3, which in turn activates Notch signaling in R4. The activated Notch pathway in R4 has two functions: (1) it specifies the cell as R4, and (2) it upregulates aos transcription to coordinate EGFR-mediated regulation of the OR process.

Possible Drosophila melanogaster genes, matched automatically to the figure's text: row, fz, Vang, aos, mam
